PDGFR mutants bind TKIs

Organism: Homo sapiens
Source: Reactome R-HSA-9674428

Aberrant signaling by activated forms of PDGFR can be inhibited by tyrosine kinase inhibitors (TKIs). PDGF receptors are class III receptor tyrosine kinase receptors, also known as dual-switch. Dual-switch receptors are activated through a series of phosphorylation and conformational changes that move the receptor from the inactive form to the fully activated form. Type II TKIs bind to the inactive form of the receptor at a site adjacent to the ATP-binding cleft, while type I TKIs bind to the active form (reviewed in Roskoski, 2018; Klug et al, 2018).
Primary mutations in PDGRFA occur in the activation loop, with a minor fraction found in the juxtamembrane domain (reviewed in Roskoski, 2018; Klug et al, 2018). Juxtamembrane domain mutations affect an autoinhibitory loop, shifting the equilibrium of the receptor towards the activated state; despite this, however, juxtamembrane domain mutants remain predominantly in the inactive state and as such are susceptible to inhibition by type II TKIs. Activation loop mutations more strongly favor the active conformation of the receptor and are susceptible to inhibition by both type II and type I TKI. The most prevalent PDGFRA mutation, D842V, promotes the active conformation strongly enough to be resistant to type II TKIs (reviewed in Roskoski, 2018; Klug et al, 2018).
References, PMID: 29408302, 29964125

Part of: Signaling by PDGFR in disease

Steps (the source gives no order):

Step 1: PDGFR mutants bind type I TKIs
Equation: type I PDGFR-binding tyrosine kinase inhibitors [cytosol] + type I TKI sensitive PDGFR mutants [plasma membrane] => type I sensitive PDGFR mutants:type I TKIs [plasma membrane]
Avipritinib, crenolanib, pazopanib and other type I tyrosine kinase inhibitors bind to the active form of the PDGF receptors and prevent their trans-autophosphorylation (reviewed in Roskoski, 2018; Klug et al, 2018; Papadopoulos and Lennartsson, 2016). PDGFRA receptors with mutations that strongly promote the active state, such as mutations in the kinase domain or the gatekeeper mutation T674I tend to be sensitive to type I TKIs. In contrast, the extracellular domain mutation Y288C is resistant to type I TKIs (Ip et al, 2018; reviewed in Roskoski, 2018; Klug et al, 2018).
Where:
  type I PDGFR-binding tyrosine kinase inhibitors = any of GW 78603, ARO-002, BLU285
  GW 78603 = pazopanib [Guide to Pharmacology:5698]
  ARO-002 = crenolanib [Guide to Pharmacology:7882]
  BLU285 = avapritinib [Guide to Pharmacology:10368]
  type I TKI sensitive PDGFR mutants = any of crenolanib-sensitive PDGFR mutants, avapritinib-sensitive PDGFR mutants, midostaurin-sensitive PDGFR mutants
  crenolanib-sensitive PDGFR mutants = any of PDGFRA T674I, PDGFRA D842V, PDGFRA D842L, PDGFRA V561D
  avapritinib-sensitive PDGFR mutants = any of PDGFRA D842_H845del, PDGFRA D842V, PDGFRA N659K, PDGFRA V561D
  PDGFRA D842_H845del: with Deletion of residues 842 to 845
  midostaurin-sensitive PDGFR mutants = any of PDGFRA D842V, PDGFRA V561D
  type I sensitive PDGFR mutants:type I TKIs = complex of type I PDGFR-binding tyrosine kinase inhibitors, type I TKI sensitive PDGFR mutants
References, PMID: 29137923, 30389923, 29408302, 29964125

Step 2: PDGFR mutants bind type II TKIs
Equation: type II PDGFR-binding tyrosine kinase inhibitors [cytosol] + type II TKI sensitive PDGFR mutants [plasma membrane] => type II sensitive PDGFR mutants:type II TKIs [plasma membrane]
Imatinib and other type II tyrosine kinase inhibitors bind to the inactive conformation of the PDGF receptors at site near the ATP-binding site that is not present in the active conformation (reviewed in Klug et al, 2018). Juxtamembrane domain mutants of PDGFRA such as V561D relieve the autoinhibition of the receptor without completely driving the equilibrium to the fully active form; as a result, juxtamembrane mutants tend to be sensitive to type II TKIs. Mutations in the activation loop, in contrast, much more strongly shift the equilibrium of the protein toward the active state, and mutations in this region, such as the most prevalent D842V, tend to be resistant to type II TKIs (reviewed in Roskoski, 2018; Klug et al, 2018)
Where:
  type II PDGFR-binding tyrosine kinase inhibitors = any of Inlyta®, dasatinib, imatinib, E7080, AB1010, AMN107, BIBF1120, AP24534, regorafenib, sorafenib, Sutent, DCC2618
  Inlyta® = axitinib [Guide to Pharmacology:5659]
  dasatinib = dasatinib [Guide to Pharmacology:5678]
  imatinib = imatinib [Guide to Pharmacology:5687]
  E7080 = lenvatinib [Guide to Pharmacology:7426]
  AB1010 = masitinib [Guide to Pharmacology:5656]
  AMN107 = nilotinib [Guide to Pharmacology:5697]
  BIBF1120 = nintedanib [Guide to Pharmacology:5936]
  AP24534 = ponatinib [Guide to Pharmacology:5890]
  regorafenib = regorafenib [Guide to Pharmacology:5891]
  sorafenib = sorafenib [Guide to Pharmacology:5711]
  Sutent = sunitinib [Guide to Pharmacology:5713]
  DCC2618 = ripretinib [Guide to Pharmacology:9175]
  type II TKI sensitive PDGFR mutants = any of imatinib-sensitive PDGFR mutants, ponatinib-sensitive PDGFR mutants, quizartinib-sensitive PDGFR mutants, regorafenib-sensitive PDGFR mutants, ripretinib sensitive PDGFR mutants, sorafenib-sensitive PDGFR mutants, sunitinib sensitive PDGFR mutants
  imatinib-sensitive PDGFR mutants = any of PDGFRA N659K, PDGFRA V561D, PDGFRA D842Y, PDGFRA D846Y, PDGFRA N848K, PDGFRA Y849C, PDGFRA D842_H845del, PDGFRA T674I, PDGFRA L629P
  ponatinib-sensitive PDGFR mutants = any of PDGFRA D842V, PDGFRA T674I, PDGFRA D842L
  quizartinib-sensitive PDGFR mutants = any of PDGFRA T674I, PDGFRA D842L, PDGFRA D842V
  regorafenib-sensitive PDGFR mutants = any of PDGFRA N659K, PDGFRA D842_H845del, PDGFRA D842V
  ripretinib sensitive PDGFR mutants = any of PDGFRA N659K, PDGFRA D842V, PDGFRA D842_H845del
  sorafenib-sensitive PDGFR mutants = any of PDGFRA T674I, PDGFRA D842L, PDGFRA V561D, PDGFRA L629P
  sunitinib sensitive PDGFR mutants = any of PDGFRA N659K, PDGFRA D842_H845del, PDGFRA V561D
  type II sensitive PDGFR mutants:type II TKIs = complex of type II PDGFR-binding tyrosine kinase inhibitors, type II TKI sensitive PDGFR mutants
References, PMID: 29408302, 29964125

Members (1): PDGFRA